Organisms with evidence: Agrobacterium tumefaciens, Arabidopsis thaliana col, Bacillus licheniformis, Bacillus subtilis, Homo sapiens, Pinus sylvestris, Sulfolobus solfataricus, Thermus aquaticus, [Bacillus] caldovelox
Source: MetaCyc

Reaction steps:
1. H2O + L-arginine <=> urea + L-ornithine (EC 3.5.3.1)
   enzyme: arginase [Solanum lycopersicum], encoded by ARG2 (Q5UNS1), ARG1 (Q5UNS2)
   enzyme: arginase, gene not recorded; cofactors: Mn2+; inhibited by L-ornithine (competitive)
   enzyme: arginase [Saccharomyces cerevisiae], encoded by CAR1 (YPL111W); cofactors: Zn2+, Mn2+
   enzyme: arginase [Homo sapiens], encoded by ARG2 (P78540); cofactors: Mn2+; inhibited by L-citrulline (noncompetitive), L-norvaline (noncompetitive), L-valine (noncompetitive), L-isoleucine (noncompetitive), L-proline (noncompetitive), L-leucine (competitive), boric acid (noncompetitive); located in mitochondrion
   enzyme: arginase [Agrobacterium tumefaciens], encoded by arcA (Atu6018); activated by Mn2+ (allosteric), L-arginine; inhibited by L-ornithine (competitive), agmatine, putrescine
   enzyme: arginase [Homo sapiens], encoded by ARG1 (P05089); activated by L-ornithine (allosteric), Mn2+ (allosteric); inhibited by L-lysine (competitive), D-octopine (noncompetitive), L-canavanine (noncompetitive), L-arginino-succinate (noncompetitive), L-homoarginine (competitive); located in cytoplasm
   enzyme: arginase [Arabidopsis thaliana], encoded by arginase (At4g08900)
   enzyme: arginase [Bacillus subtilis], encoded by rocF
2. L-ornithine + 2-oxoglutarate <=> L-glutamate + L-glutamate-5-semialdehyde (EC 2.6.1.13)
   enzyme: ornithine aminotransferase [Homo sapiens], encoded by OAT (P04181); cofactors: pyridoxal 5'-phosphate; located in mitochondrial lumen
   enzyme: ornithine aminotransferase [Pseudomonas aeruginosa], encoded by aruC (PA0895); inhibited by N2-acetyl-L-Lysine (competitive), cadaverine, N-acetyl-L-ornithine (competitive), putrescine, L-2,4-diaminobutanoate
   enzyme: ornithine δ-aminotransferase [Pinus sylvestris], encoded by δOAT (Q1RPP3)
   enzyme: ornithine-δ-aminotransferase [Arabidopsis thaliana], encoded by δ-OAT (At5g46180); located in mitochondrion
   enzyme: ornithine aminotransferase [Saccharomyces cerevisiae], encoded by CAR2 (YLR438W); located in cytosol
   enzyme: Ornithine--oxo-glutarate aminotransferase [Bacillus subtilis], encoded by rocD
   enzyme: Ornithine--oxo-glutarate aminotransferase [Vigna aconitifolia], encoded by OAT
3. L-glutamate-5-semialdehyde + H2O + NAD+ => L-glutamate + NADH + 2 H+ (EC 1.2.1.88)
   enzyme: L-glutamate γ-semialdehyde dehydrogenase [Escherichia coli], encoded by putA (b1014); located in inner membrane (sensu Gram-negative Bacteria), cytosol
   enzyme: Δ1-pyrroline-5-carboxylate dehydrogenase [Saccharomyces cerevisiae], encoded by put2 (YHR037W); located in mitochondrial lumen
   enzyme: 1-pyrroline-5-carboxylate dehydrogenase, gene not recorded
   enzyme: L-glutamate γ-semialdehyde dehydrogenase [Homo sapiens], encoded by ALDH4A1 (P30038); inhibited by iodoacetamide (irreversible), 4-aminobutanoate, NADH (competitive), 4-hydroxybenzaldehyde, 3-hydroxybenzaldehyde, L-glutamate (competitive), tris
   enzyme: 1-pyrroline-5-carboxylate dehydrogenase [Arabidopsis thaliana], encoded by At5g62530; located in mitochondrion
   enzyme: 1-pyrroline-5-carboxylate dehydrogenase [Bacillus subtilis], encoded by rocA

Genes (17): ARG2, CAR1, arcA, ARG1, arginase, rocF, OAT, aruC, δOAT, δ-OAT, CAR2, rocD, putA, put2, ALDH4A1, At5g62530, rocA

Pathway name: L-arginine degradation I (arginase pathway)

Identifier: ARGASEDEG-PWY
Synonyms: L-arginase degradative pathway; L-glutamate biosynthesis
Pathway class: L-arginine Degradation; L-glutamate Biosynthesis
Expected taxonomic range: Embryophyta; Metazoa; Archaea; Bacteria
References: PMID 18621980, 15050972, 3534538, 64178, 3957872, 18419821, 7540694, 8759304, 5674049, 9256072, 2029528, 4579440, 10648527, 9576796, 6124533, 6408859, 3758074, 100070, 13192096

Summary:
General Background

Arginase-mediated L-arginine degradation is widely distributed in the biosphere, and is found in all primary kingdoms [PMID 8759304]. The first step in this process, catalyzed by the enzyme arginase, is the hydrolysis of L-arginine to form L-ornithine and urea.

There are many variations of the arginase pathway, since the fate of the products of the arginase reaction may be different in different organisms. Variants of arginase-based L-arginine-degradation pathways include L-arginine degradation I (arginase pathway), L-arginine degradation VI (arginase 2 pathway), and L-arginine degradation VII (arginase 3 pathway).

About This Pathway

This variant is the "classical" arginase pathway, having the widest distribution. The pathway is found in mammals as well as many bacteria. In this pathway L-arginine is converted into L-glutamate in a series of three steps; following the initial step, catalyzed by arginase, L-ornithine is converted to L-glutamate-5-semialdehyde by ornithine aminotransferase (OAT). L-glutamate-5-semialdehyde undergoes a spontaneous conversion to (S)-1-pyrroline-5-carboxylate, which is then converted in the third step, catalyzed by Δ1-pyrroline-5-carboxylate dehydrogenase, mitochondrial, to L-glutamate. In a subsequent step glutamate dehydrogenase (GDH) removes the amino group from L-glutamate, generating 2-oxoglutarate, which is fed to the TCA cycle I (prokaryotic) (see L-glutamate degradation I). Such conversion into L-glutamate is a common route for the degradation of amino acids, including L-glutamine, L-histidine, and L-proline (see the pathways L-glutamine degradation I, L-histidine degradation I and L-proline degradation).

In mammals, the enzymes catalyzing the reactions of this pathway are present in the mitochondrial matrix. There are two isoforms of mammalian arginases - a mitochondrial form, including the humane arginase 2, and a cytosolic form, which includes the human arginase 1. The cytosolic arginases, however, are believed to be involved mostly in the urea cycle (see urea cycle) [PMID 6408859], although this notion has been questioned [PMID 15050972]. Human arginases were found in many tissues, including kidney and prostate, brain, skeletal muscle, placenta, lung, mammary gland, macrophage, uterus, testis, and gut [PMID 9256072, 15050972].

In prokaryotes, this pathway is used for the catabolism of L-arginine as either a carbon or a nitrogen source. Arginases have been detected in and characterized from several species, including bacilii [PMID 2029528, 7540694], agrobacteria [PMID 3758074, 3957872], cyanobacteria [PMID 100070, 10648527], Proteus spp. [PMID 4579440], Thermus aquaticus [PMID 64178], and mycobacteria [PMID 13192096]. However, in most of these cases the fate of L-ornithine is not known [PMID 3534538]. In some cases L-arginine can can be utilized by the organism as both carbon and nitrogen source, while in others it is used only as a nitrogen source. In addition, some organisms possess the enzyme urease, which converts the urea formed by arginase into carbon monoxide and ammonia, a favorite nitrogen source.

In some strains, such as Bacillus licheniformis, the pathway is subject to strong catabolite repression during growth on glucose [PMID 5674049]. In some strains, the pathway is also subject to nitrogen catabolite repression. Such regulation is species specific and is not universal [PMID 6124533].

Although this pathway was not originally believed to act in plants, later studies provided evidence for its existence [PMID 18419821, 18621980]. For example, in Pinus sylvestris (Scots pine), this pathway appears to be required to provide the glutamate that is needed for glutamine biosynthesis during the early stages of seed germination [PMID 18621980]. However, further work will be required to determine if this is the only pathway that operates in plants, or whether additional pathways such as L-arginine degradation VI (arginase 2 pathway) can also contribute to arginine degradation [PMID 18419821, 9576796].
